Relations of Homo sapiens C1orf122 in Comparative Toxicogenomics Database, through Pathway Commons
Gene-to-gene relations here were derived automatically, often by joining two papers through a shared chemical. They need not mean that one gene acts on the other.

C1orf122 has its state changed by OGA.
C1orf122 is affected by enzyme inhibitor [PMID 23301498]; ribonucleotide.